Cellular FLICE-Like Inhibitory Protein (C-FLIP): A Novel Target for Cancer Therapy
Cellular FLICE-Like Inhibitory Protein (C-FLIP): A Novel Target for Cancer Therapy. Ahmad R. Safa, et al. Curr Cancer Drug Targets. ;8(1):37-46. PMC4524510, Fig. (2)

FAS-ligand, TNF-α, and TRAIL bind to their respective receptors leading to the recruitment of FADD via a death domain (DD) interaction. After FADD binding, the death effector domain (DED) of FADD interacts with the DEDs of procaspases-8 and -10 forming the death-inducing signaling compex (DISC). Following DISC formation, caspases-8 and -10 are activated, disassociate from the DISC, and activate downstream effector caspases. c-FLIP binds to procaspases-8, -10, and FADD, and inhibits DISC formation.

Automatic matches of the figure's words to Homo sapiens gene names (unchecked): FAS, TRADD, FADD
